phosphopantothenate biosynthesis II (MetaCyc pathway; reactions matched in BKMS-react)

1. (R)-pantolactone + NADP+ = 2-dehydropantolactone + NADPH + H+
   enzyme: 2-dehydropantolactone reductase (Re-specific) (EC 1.1.1.168); carbonyl reductase (NADPH) (EC 1.1.1.184) [Homo sapiens CBR1, CBR3, DHRS4; Mus musculus Cbr1, Cbr2, Cbr3, Dhrs4]; 2-dehydropantolactone reductase (Si-specific) (EC 1.1.1.214); 2-dehydropantolactone reductase (EC 1.1.1.358); 3-quinuclidinone reductase (NADPH) (EC 1.1.1.B51)
   note: specific for the A-face of NADP+ (ec 1.1.1.168)   specific for the B-face of NADP+ (ec 1.1.1.214); natural substrates
   ids: KEGG R03155; MetaCyc 1.1.1.168-RXN; BRENDA BR33655
2. ATP + (R)-pantothenate = ADP + (R)-4'-phosphopantothenate
   enzyme: pantoate kinase (EC 2.7.1.169); pantothenate kinase (EC 2.7.1.33) [Homo sapiens PANK1, PANK2, PANK3; Mus musculus Pank1, Pank2, Pank3; Saccharomyces cerevisiae S288C CAB1; Escherichia coli K-12 coaA; Arabidopsis thaliana PANK1, PANK2; Bacillus subtilis subsp. subtilis str. 168 coaA, coaX]
   note: natural substrates
   ids: KEGG R03018; MetaCyc PANTOTHENATE-KIN-RXN; SABIO-RK 2868; BRENDA BR47773
3. pantothenic acid + H2O = beta-alanine + D-pantoyl lactone + H2O
   enzyme: pantothenase (EC 3.5.1.22);  (EC 4.3.3)
   note: natural substrates
   ids: MetaCyc RXN-6401; BRENDA BS116220
Gene names in square brackets are Swiss-Prot proteins with that EC number.